Complex: ERalpha-NCOA2 activated estrogen receptor complex
Organism: Homo sapiens
Complex Portal accession: CPX-5156
Assembly: Heterotetramer

Member of the nuclear receptor (NR) family of ligand-regulated transcription factor complexes controlling the expression of numerous genes. Like other NRs, estrogen receptor alpha (ESR1) contains a DNA-binding and a ligand-binding domain (DBD, LBD). In the absence of an agonist ligand, the complex recruits the corepressor proteins NCoR or SMRT and associated factors such as histone deacetylases (HDAC) or DNA-methyl transferases that may lead to an inactive condensed chromatin structure, preventing transcription. Upon ligand binding, ESR1 undergoes a conformational change that results in the release of corepressors, and transcriptional coactivators such as NCOA2 (SRC2) are recruited to the LBD, which activates transcription. ESR1 is able to form heterodimers with a range of other NRs, such as ESR2 (Q92731), retinoic acid receptor (RARs & RXRs) or thyroid hormone receptors

Properties: Coactivator NCOA2 contains an LXXLL motif (where X is any amino acid) which forms strong ligand-dependent interactions with members of the nuclear receptor superfamily of proteins. ESR1 binds DNA as a homodimer.

Gene Ontology: transcription regulator complex (GO:0005667); nucleus (GO:0005634); positive regulation of transcription by RNA polymerase II (GO:0045944); RNA polymerase II regulatory region sequence-specific DNA binding (GO:0000977); DNA-binding transcription factor activity, RNA polymerase II-specific (GO:0000981)

Components:
1. ESR1 (Estrogen receptor, UniProt P03372), 2 copies
2. NCOA2 (Nuclear receptor coactivator 2, UniProt Q15596), 2 copies

PDB structures: 1zky
Evidence: physical interaction evidence used in manual assertion (ECO:0000353); intact:EBI-5326595
References: PMID 12630920, PMID 11265755, PMID 26733313